Pcdhga1-Pcdhgb4 complex
Mus musculus, CORUM

The interactions between CNR/Pcdhalpha and Pcdhgamma regulate their surface expression and contribute to the combinatorial diversity of cell recognition proteins in the brain.

Functions: intracellular protein transport; protein targeting; protein transport; protein localization; cell adhesion
Cell line: brain
Purification: coimmunoprecipitation
Reference: PMID 15347688

Subunits (2):
- Pcdha4 (protocadherin alpha 4): Protocadherin alpha-4 
- Pcdhgb4 (protocadherin gamma subfamily B, 4): Protein Pcdhgb4
